MNXR187751: reaction in the MetaNetX namespace

Reaction: (9Z,12Z,15Z)-octadecatrienoate + Reduced flavin + O2 = Flavin + A-12(13)-EpODE + H2O
Not balanced or not checked.

The same reaction in each source database:
- ModelSEED rxn47993: O2 + Linolenate + Reduced flavin = H2O + H+ + Flavin + 12,13-epoxyoctadeca-9,15-dienoate
